Schematic pathogenesis of KP related to linear psoriasis
Linear psoriasis and Koebner phenomenon: A review. Liqiang Zheng, et al. J Res Med Sci. 2026;31(NA). PMC12994870, F3

Schematic pathogenesis of KP related to linear psoriasis. Under genetic mosaicism/susceptibility background, environmental stress factors drives skin inflammation through multiple signaling pathways or molecules. These changes ultimately exacerbate psoriatic phenotypes, thus inducing KP related to LP, (a) Skin injury (stretch/scratch) causes keratinocyte (KC) damage, which induces LL37 production and releases self-nucleic acids (double-stranded RNA [dsRNA], single-stranded RNA, and DNA). One is that LL37 enables dsRNA recognition by mitochondrial antiviral signaling protein and toll-like receptors3 in KC, further activates pAKT-pTBK1-pIRF3 signaling cascade and subsequently initiates transcription of IFNB1 gene. The other is that LL37-DNA complexes was recognized by TLR7 or 9 in pDCs, promoting IFNA gene transcription. Both IFNb and IFNa, facilitate mDCs maturation and further release tumor necrosis factor-alpha, interlukin-12 (IL-12), and IL-23, activate Th1 and Th17 autoimmune cells and produce cytokines, leading to the development of psoriatic KP, (b) Extracellular adenosine triphosphate releasing from stressed keratinocytes, leads to subsequent production of IL-1 and IL-6, further activates Th17 cell and triggers KP, (c) Mechanical scratching on the keratinocytes induces release of cysteine-cysteine motif chemokine ligand 20 and C-X-C motif chemokine ligand 8 via the EGFR-ERK/JNK pathway, which results in accumulation of Th17 cells and neutrophils in the lesions. An increased formation of vascular endothelial growth factor induced by hypoxia-inducible factor-1α also promotes angiogenesis and Koebernization, (d) Mast cells-derived mediators including IL-6, tryptase and proteinase-activated receptor-2, further release IL-8 and induce the formation of new psoriatic lesions, (e) Key cytokine IL-17 activates two signaling cascades, including the activation of p38MAPK and NF-kB STAT3 to induce the development of KP, (f) In addition, S100A7/S100A15 ↑, CD4+/CD8+ T cells↑,α2β1 integrin ↑, UEA-I ↑, NGF↑, polycystin 1↓, ACKR2 ↓, and NMDARs↓, etc., regulate the formation of LP lesion

Possible Homo sapiens genes, matched automatically to the figure's text: MAVS, TLR3, NGFR, NGF, IL33, IL6, TLR7, CCL20, CXCL8, PDC, IFNB1, IL22, S100A7, CD4
